MIBiG BGC0001935: 3,7-dihydroxytropolone

Organism: Streptomyces cyaneofuscatus (NCBI taxon 66883)
Biosynthetic class: other
Locus: MF955860.1
Annotation: completeness unknown, quality questionable, entry retired (Duplicate of BGC0001487).

Compounds
- 3,7-dihydroxytropolone: C7H6O4, 154.0266 Da; SMILES C1=CC(=O)C(=C(C(=C1)O)O)O; bioactivity: cytotoxic; database ids pubchem:128646

Genes, in cluster order
- trlA (AWF83805.1): enoyl hydratase
- trlB (AWF83806.1): DAHP synthase
- trlC (AWF83807.1): Tropolone 3,7-monooxygenase oxidase component
- trlD (AWF83808.1): Tropolone 3,7-monooxygenase flavin reductase component. predicted role: biosynthetic, additional
- trlE (AWF83809.1): Tropone 2-monooxygenase. predicted role: other
- trlF (AWF83810.1): 1,4,6-cycloheptatriene-1-carboxylic acid decarboxylase
- trlG (AWF83811.1): putative A-factor biosynthesis hotdog domain-containing protein. predicted role: biosynthetic; domains AfsA
- trlH (AWF83812.1): Bifunctional prephenate dehydratase and chorismate mutase
- trlI (AWF83813.1): TetR family transcriptional regulator. predicted role: regulatory

References: PMID 29654178

See also: BGC0001487